EC 2.5.1.21: squalene synthase (BRENDA) (part 1 of 5)
Reaction: 2 (2E,6E)-farnesyl diphosphate + NAD(P)H + H+ = squalene + 2 diphosphate + NAD(P)+
Class: Transferases > Transferring alkyl or aryl groups, other than methyl groups > Transferring alkyl or aryl groups, other than methyl groups (only sub-subclass identified to date)
Synonyms: dt-ySQase, Erg9, EtSS, farnesyl-diphosphate farnesyltransferase, farnesyl-diphosphate:farnesyldiphosphate farnesyltransferase, farnesyldiphosphate farnesyltransferase 1, farnesyldiphosphate:farnesyldiphosphate farnesyltransferase, farnesyltransferase, FDFT1, presqualene synthase, presqualene-diphosphate synthase, SQase, SQS, SQS1, squalene synthase, squalene synthase 1, squalene synthetase, SS1, SSase, SSN, synthase, squalene
BRENDA pathways: C30 carotenoid biosynthesis; cholesterol biosynthesis
KEGG pathways: Biosynthesis of secondary metabolites; Carotenoid biosynthesis; Sesquiterpenoid and triterpenoid biosynthesis; Steroid biosynthesis
MetaCyc pathways: 4,4'-diapolycopenedioate biosynthesis; botryococcenes and methylated squalene biosynthesis; epoxysqualene biosynthesis; hopanoid biosynthesis (bacteria); staphyloxanthin biosynthesis

Kuswik-Rabiega, G.; Rilling, H.C. Squalene synthetase. Solubilization and partial purification of squalene synthetase, copurification of presqualene pyrophosphate and squalene synthetase activities (1987), J. Biol. Chem., 262, 1505-1509.
Organisms: Saccharomyces cerevisiae
Substrates and products: farnesyl diphosphate + farnesyl diphosphate -> diphosphate + presqualene diphosphate; presqualene diphosphate + NAD(P)H -> squalene + NAD(P)+ + diphosphate (presqualene diphosphate synthetase and squalene synthetase are copurified during isolation)
Cofactors: NADH; NADPH (preference for NADPH over NADH)
Metals and ions: Mg2+ (required for squalene synthase reaction)
Specific activity: 0.95 µmol/min/mg (squalene); 15.6 µmol/min/mg (presqualene)
Localisation: microsome
Molecular weight: 55000 Da (gel filtration)
Stability: methanol stabilizes; sucrose stabilizes
Purification: partial

Agnew, W.S. Squalene synthetase (1985), Methods Enzymol., 110, 359-373.
Organisms: Saccharomyces cerevisiae
Substrates and products: farnesyl diphosphate + farnesyl diphosphate -> diphosphate + presqualene diphosphate; presqualene diphosphate + NAD(P)H -> squalene + NAD(P)+ + diphosphate (in presence of reducing pyridine nucleotide, preferably NADPH, squalene is formed, in absence of reducing cofactor the rate of the condensation reaction is lower and all of the product accumulates as presqualene diphosphate)
Cofactors: NADH (NADH or NADPH required for squalene synthase reaction); NADPH (NADPH or NADH required for squalene synthase reaction)
Inhibitors (-): farnesyl diphosphate (no inhibition of presqualene diphosphate synthase reaction; substrate inhibitor of squalene synthase reaction)
Specific activity: assay methods

Nishino, T.; Katsuki, H. Formation of 12-cis-dehydrosqualene catalyzed by squalene synthetase (1985), Methods Enzymol., 110, 373-375.
Organisms: Saccharomyces cerevisiae
Substrates and products: farnesyl diphosphate -> 12,13-cis-dehydrosqualene + diphosphate (in presence of Mn2+; product: 12-cis-dehydrosqualene + diphosphate); farnesyl diphosphate + NAD(P)H -> squalene + diphosphate + NAD(P)+
Cofactors: NADPH
Metals and ions: Mg2+ (most effective in stimulation of squalene formation, half-maximal activity at 2.5 mM); Mg2+ (Mn2+ is more effective than Mg2+ in activation of dehydrosqualene formation); Mn2+ (more effective than Mg2+ in activation of dehydrosqualene formation)
Localisation: microsome

Qureshi, A.A.; Beytia, E.D.; Porter, J.W. Squalene synthetase. I. Dissociation and reassociation of enzyme complex (1972), Biochem. Biophys. Res. Commun., 48, 1123-1128.
Organisms: Saccharomyces cerevisiae
Substrates and products: farnesyl diphosphate + farnesyl diphosphate -> diphosphate + presqualene diphosphate; farnesyl diphosphate + NAD(P)H -> squalene + diphosphate + NAD(P)+; presqualene diphosphate + NAD(P)H -> squalene + NAD(P)+ + diphosphate (the polymeric form of the enzyme also catalyzes the reduction of presqualene diphosphate by NADPH to squalene)
Cofactors: NADPH

Sasiak, K.; Rilling, H.C. Purification to homogeneity and some properties of squalene synthetase (1988), Arch. Biochem. Biophys., 260, 622-627.
Organisms: Saccharomyces cerevisiae
Substrates and products: (2E,6E)-farnesyl diphosphate + NADH + H+ -> squalene + diphosphate + NAD+; farnesyl diphosphate + farnesyl diphosphate -> diphosphate + presqualene diphosphate; farnesyl diphosphate + NAD(P)H -> squalene + diphosphate + NAD(P)+ (product: presqualene diphosphate and squalene are produced in a ratio of 6:1); presqualene diphosphate + NAD(P)H -> squalene + NAD(P)+ + diphosphate (one protein with 2 catalytic sites may be involved in synthesis of presqualene diphosphate and for its reduction to squalene)
Cofactors: NADPH
Inhibitors (-): farnesyl diphosphate (substrate inhibitor of squalene synthase reaction); NADP+ (inhibitor of squalene synthesis)
KM: 0.004 mM for NADPH; 0.004 mM for NADH
Specific activity: 0.816 µmol/min/mg (presqualene)
Subunits: x * 47000, SDS-PAGE
Molecular weight: 47000 Da (x * 47000, SDS-PAGE)

Washburn, W.N.; Kow, R. Investigations of substrate specificity of squalene synthase (1977), Tetrahedron Lett., 18, 1555-1558.
Organisms: Saccharomyces cerevisiae
Substrates and products: (E,E)-7-desmethylfarnesyl diphosphate + NADPH -> 6,19-didesmethylsqualene + NADP+ + diphosphate (at 60% of the efficiency that farnesyl diphosphate is converted to squalene; product: in absence of farnesyl diphosphate, 6-desmethylsqualene is produced in presence of farnesyl diphosphate); 10,11-dihydrofarnesyl diphosphate + NADPH -> 2,3,22,23-tetrahydrosqualene + NADP+ + diphosphate (at 60% of the efficiency that farnesyl diphosphate is converted to squalene); farnesyl diphosphate + NAD(P)H -> squalene + diphosphate + NAD(P)+; specificity overview; no substrate: 6,7-dihydrofarnesyl diphosphate, 3-desmethylfarnesyl diphosphate; not metabolized: (E)-6,7,10,11-tetrahydrofarnesyl diphosphate
Cofactors: NADPH
Temperature optimum: 37 °C (assay at)

Poulter, C.D.; Capson, T.L.; Thompson, M.D.; Bard, R.S. Squalene synthetase. Inhibition by ammonium analogues of carbocationic intermediates in the conversion of presqualene diphosphate to squalene (1989), J. Am. Chem. Soc., 111, 3734-3739.
Organisms: Saccharomyces cerevisiae
Reaction and mechanism: 2 (2E,6E)-farnesyl diphosphate + NAD(P)H + H+ = squalene + 2 diphosphate + NAD(P)+ (mechanism)
Substrates and products: farnesyl diphosphate + farnesyl diphosphate -> diphosphate + presqualene diphosphate; presqualene diphosphate + NAD(P)H -> squalene + NAD(P)+ + diphosphate (a single active site catalyzes both reactions)
Cofactors: NADPH
Inhibitors (-): Ammonium analogues (overview)

Ortiz de Montellano, P.R.; Wei, J.S.; Vinson, W.A.; Castillo, R.; Boparai, A.S. Substrate selectivity of squalene synthetase (1977), Biochemistry, 16, 2680-2685.
Organisms: Rattus norvegicus, Saccharomyces cerevisiae
Substrates and products: 2-methylfarnesyl diphosphate + NADPH -> 11-methylsqualene + NADP+ + diphosphate [Rattus norvegicus, Saccharomyces cerevisiae]; 3-demethylfarnesyl diphosphate + NADPH -> 10-demethylsqualene + NADP+ + diphosphate [Rattus norvegicus, Saccharomyces cerevisiae]; farnesyl diphosphate + NAD(P)H -> squalene + diphosphate + NAD(P)+ [Rattus norvegicus, Saccharomyces cerevisiae]; specificity overview [Rattus norvegicus, Saccharomyces cerevisiae]; none of the following analogues gives nonpolar products: 7,11-dimethyl-3-ethyl-2,6,10-dodecatrienyl diphosphate, 6,7,10,11-tetrahydrofarnesyl diphosphate, 4-methylthiofarnesyl diphosphate, 4-fluorofarnesyl diphosphate [Rattus norvegicus, Saccharomyces cerevisiae]
Source tissue: liver [Rattus norvegicus]

McKenzie, T.L.; Jiang, G.; Straubhaar, J.R.; Conrad, D.G.; Shechter, I. Molecular cloning, expression, and characterization of the cDNA for the rat hepatic squalene synthase (1992), J. Biol. Chem., 267, 21368-21374.
Organisms: Rattus norvegicus
Protein: expressed in Escherichia coli
Natural substrates and products: farnesyl diphosphate + farnesyl diphosphate -> diphosphate + presqualene diphosphate (squalene is the first sterol intermediate in cholesterol biosynthesis)
Substrates and products: farnesyl diphosphate + farnesyl diphosphate -> diphosphate + presqualene diphosphate; presqualene diphosphate + NAD(P)H -> squalene + NAD(P)+ + diphosphate
Localisation: membrane (model of the secondary structure and its possible membrane orientation)
Source tissue: liver
Cloning: enzyme expressed in Escherichia coli

Belingheri, L.; Beyer, P.; Kleinig, H.; Gleizes, M. Solubilization and partial purification of squalene synthase from daffodil microsomal membranes (1991), FEBS Lett., 292, 34-36.
Organisms: Narcissus pseudonarcissus
Protein: daffodil
Substrates and products: farnesyl diphosphate + NAD(P)H -> squalene + diphosphate + NAD(P)+
Specific activity: 0.03 µmol/min/mg
Localisation: membrane; microsome (membranes)
Source tissue: corona
Temperature optimum: 28 °C (assay at)
Stability: methanol, 10%, does not stabilize; sucrose, 10%, does not stabilize
Purification: partial

Koyama, T.; Ogura, K.; Seto, S. Substrate specificity of squalene synthetase (1980), Biochim. Biophys. Acta, 617, 218-224.
Organisms: Sus scrofa
Substrates and products: (2E,6E)-3,7,10-trimethylundeca-2,6-dienyl diphosphate + NADPH -> diphosphate + ? (weak); (2E,6E)-3,7,11-trimethyldodeca-2,6-dienyl diphosphate + NADPH -> diphosphate + ?; (2E,6E)-3,7,12-trimethyltrideca-2,6-dienyl diphosphate + NADPH -> diphosphate + ? (weak); (2E,6E)-3,7-dimethyldodeca-2,6-dienyl diphosphate + NADPH -> diphosphate + ?; (2E,6E)-3,7-dimethyltetradeca-2,6-dienyl diphosphate + NADPH -> diphosphate + ? (weak); (2E,6E)-3,7-dimethyltrideca-2,6-dienyl diphosphate + NADPH -> diphosphate + ? (weak); (2E,6E)-3,7-dimethylundeca-2,6-dienyl diphosphate + NADPH -> diphosphate + ? (weak); specificity overview; replacement of 3-methyl of farnesyl diphosphate by an ethyl group or introduction of a methyl group at C-4 results in a complete loss of activity
Localisation: microsome
Source tissue: liver
Temperature optimum: 37 °C (assay at)
Stability: detergent, e.g. deoxycholate, destabilizes

Takatsuji, H.; Nishino, T.; Izui, K.; Katsuki, H. Formation of dehydrosqualene catalyzed by squalene synthetase in Saccharomyces cerevisiae (1982), J. Biochem., 91, 911-921.
Organisms: Saccharomyces cerevisiae, Sus scrofa
Substrates and products: farnesyl diphosphate -> 12,13-cis-dehydrosqualene + diphosphate [Sus scrofa, Saccharomyces cerevisiae]; farnesyl diphosphate + NAD(P)H -> squalene + diphosphate + NAD(P)+ [Sus scrofa, Saccharomyces cerevisiae]; presqualene diphosphate + NAD(P)H -> squalene + NAD(P)+ + diphosphate (in presence of reducing pyridine nucleotide, preferably NADPH, squalene is formed, in absence of reducing cofactor the rate of the condensation reaction is lower and all of the product accumulates as presqualene diphosphate) [Sus scrofa, Saccharomyces cerevisiae]
Cofactors: NADPH [Sus scrofa, Saccharomyces cerevisiae]
Metals and ions: Mg2+ (no effect) [Sus scrofa]; Mg2+ (Mn2+ is six times more effective in activation than Mg2+) [Saccharomyces cerevisiae]; Mn2+ (stimulation) [Sus scrofa]; Mn2+ (six times more effective in activation than Mg2+) [Saccharomyces cerevisiae]; Mn2+ (in presence of Mn2+ and Mg2+ the activity is reduced to one-third of that in presence of Mn2+ alone) [Sus scrofa, Saccharomyces cerevisiae]
Localisation: microsome [Sus scrofa, Saccharomyces cerevisiae]
Source tissue: liver [Sus scrofa]
Molecular weight: 68000 Da (gel filtration) [Saccharomyces cerevisiae]
Temperature optimum: 30 °C (assay at) [Sus scrofa, Saccharomyces cerevisiae]
Purification: partial [Saccharomyces cerevisiae]

Zhang, D.; Jennnings, S.M.; Robinson, G.W.; Poulter, C.D. Yeast squalene synthase: expression, purification, and characterization of soluble recombinant enzyme [published erratum appears in Arch Biochem Biophys 1993 Sep;305(2):622] (1993), Arch. Biochem. Biophys., 304, 133-143.
Organisms: Saccharomyces cerevisiae
Protein: recombinant enzyme
Natural substrates and products: farnesyl diphosphate + farnesyl diphosphate -> diphosphate + presqualene diphosphate (first pathway-specific enzyme in cholesterol biosynthesis)
Substrates and products: farnesyl diphosphate + farnesyl diphosphate -> diphosphate + presqualene diphosphate; presqualene diphosphate + NAD(P)H -> squalene + NAD(P)+ + diphosphate
Metals and ions: Mg2+ (required for squalene synthase reaction); Mg2+ (Mn2+ is more effective than Mg2+ in activation of dehydrosqualene formation); Mn2+ (stimulates, maximum stimulation at 0.1 mM); Mn2+ (more effective than Mg2+ in activation of dehydrosqualene formation)
Activators (+): bovine serum albumin (activates recombinant enzyme); Tween 20 (stimulates recombinant enzyme); Tween 40 (stimulates recombinant enzyme); Tween 80 (stimulates recombinant enzyme)
Inhibitors (-): N-ethylmaleimide
kcat: 3.3 s-1 for farnesyl diphosphate (in presence of 1% Tween 80 and Mg2+)
Subunits: x * 44000, expressed in Escherichia coli, SDS-PAGE
Molecular weight: 44000 Da (x * 44000, expressed in Escherichia coli, SDS-PAGE)
pH optimum: 7
pH range: 5.2-8.2 (pH 5.2: about 45% of maximum activity, pH 8.2: about 75% of maximum activity)
pH stability: 8.5 (irreversible denaturation above)
Stability: methanol, 10%, does not stabilize; octylglucoside, 5 mM, causes rapid loss of activity; stable in buffer containing 5 mM octylglucoside and 15 mM CHAPS; sucrose, 10%, does not stabilize
Storage: -70°C, stable
Cloning: development of a plasmid for heterologous expression of yeast squalene synthase in Escherichia coli
Purification: expressed in E. coli

LoGrasso, P.V.; Soltis, D.A.; Boettcher, B.R. Overexpression, purification, and kinetic characterization of a carboxyl-terminal-truncated yeast squalene synthetase (1993), Arch. Biochem. Biophys., 307, 193-199.
Organisms: Saccharomyces cerevisiae
Protein: overexpressed in Escherichia coli
Natural substrates and products: farnesyl diphosphate + farnesyl diphosphate -> diphosphate + presqualene diphosphate (essential enzyme in cholesterol biosynthetic pathway)
Substrates and products: (2E,6E)-farnesyl diphosphate + NADH + H+ -> squalene + diphosphate + NAD+; farnesyl diphosphate + farnesyl diphosphate -> diphosphate + presqualene diphosphate; presqualene diphosphate + NAD(P)H -> squalene + NAD(P)+ + diphosphate
Cofactors: NADH (preference for NADPH over NADH); NADPH (preference for NADPH over NADH)
KM: 0.0025 mM for farnesyl diphosphate; 0.5 mM for NADPH; 3.6 mM for NADH
kcat: 0.53 s-1 for farnesyl diphosphate (cosubstrate + NAD(P)H)
Subunits: x * 42000-44000, enzyme expressed in Escherichia coli, SDS-PAGE, carboxy-terminal truncated enzyme
Stability: a combination of 10% methanol, 10% glycerol, 30 mM octyl-beta-D-glucopyranoside, 0.4% Brij-58, and 1 mM DTT in 25 mM sodium phosphate, pH 7.4, essential for stability and maximal activity
Cloning: yeast enzyme overexpressed in Escherichia coli
Purification: overexpressed in E. coli

Ericsson, J.; Appelkvist, E.L.; Thelin, A.; Chojnacki, T.; Dallner, G. Isoprenoid biosynthesis in rat liver peroxisomes. Characterization of cis-prenyltransferase and squalene synthetase (1992), J. Biol. Chem., 267, 18708-18714.
Organisms: Rattus norvegicus
Substrates and products: farnesyl diphosphate + farnesyl diphosphate -> diphosphate + presqualene diphosphate; farnesyl diphosphate + NAD(P)H -> squalene + diphosphate + NAD(P)+; presqualene diphosphate + NAD(P)H -> squalene + NAD(P)+ + diphosphate (in presence of reducing pyridine nucleotide, preferably NADPH, squalene is formed, in absence of reducing cofactor the rate of the condensation reaction is lower and all of the product accumulates as presqualene diphosphate)
Activators (+): NADPH (stimulates)
Inhibitors (-): peroxisomal squalene synthase is inhibited by sonication, microsomal enzyme not
Specific activity: 0.16 µmol/min/mg
Localisation: peroxisome
Source tissue: liver

Hanley, K.; Chappell, J. Solubilization, partial purification, and immunodetection of squalene synthetase from tobacco cell suspension cultures (1992), Plant Physiol., 98, 215-220.
Organisms: Nicotiana tabacum
Natural substrates and products: farnesyl diphosphate + farnesyl diphosphate -> diphosphate + presqualene diphosphate (first pathway-specific enzyme in cholesterol biosynthesis)
Substrates and products: farnesyl diphosphate + NAD(P)H -> squalene + diphosphate + NAD(P)+
Cofactors: NADH (preference for NADPH over NADH); NADPH (preference for NADPH over NADH)
KM: 0.0095 mM for farnesyl diphosphate
Specific activity: 0.164 µmol/min/mg
Localisation: microsome (integral membrane protein)
Source tissue: cell suspension culture
Subunits: x * 47000, immunoblot analysis of enzyme separated by SDS-PAGE
Molecular weight: 47000 Da (x * 47000, immunoblot analysis of enzyme separated by SDS-PAGE)
pH optimum: 6
Temperature optimum: 35 °C (assay at)
Purification: partial

Shechter, I.; Klinger, E.; Rucker, M.L.; Engstrom, R.G.; Spirito, J.A.; Islam, M.A.; Boettcher, B.R.; Weinstein, D.B. Solubilization, purification, and characterization of a truncated form of rat hepatic squalene synthetase (1992), J. Biol. Chem., 267, 8628-8635.
Organisms: Rattus norvegicus
Substrates and products: farnesyl diphosphate + NAD(P)H -> squalene + diphosphate + NAD(P)+
KM: 0.001 mM for trans-farnesyl diphosphate (cosubstrate NADPH)
Specific activity: 1.2 µmol/min/mg
Localisation: microsome
Source tissue: liver
Subunits: x * 32000-33000, trypsin-truncated enzyme, SDS-PAGE
Molecular weight: 32000-35000 Da (gel filtration)
Purification: trypsin-truncated enzyme
Application: medicine (induction of enzyme by a diet containing fluvastatin and cholestyramine)

Shechter, I.; Bloch, K. Solubilization and purification of trans-farnesyl pyrophosphate-squalene synthetase (1971), J. Biol. Chem., 246, 7690-7696.
Organisms: Saccharomyces cerevisiae
Substrates and products: farnesyl diphosphate + NAD(P)H -> squalene + diphosphate + NAD(P)+
Cofactors: NADH; NADPH
Molecular weight: 42600 Da (sucrose density gradient centrifugation, gel filtration)
Stability: markedly stabilized by 30% glycerol and 0.02 M 2-mercaptoethanol

Agnew, W.S.; Popjak, G. Squalene synthetase. Stoichiometry and kinetics of presqualene pyrophosphate and squalene synthesis by yeast microsomes (1978), J. Biol. Chem., 253, 4566-4573.
Organisms: Saccharomyces cerevisiae
Reaction and mechanism: 2 (2E,6E)-farnesyl diphosphate + NAD(P)H + H+ = squalene + 2 diphosphate + NAD(P)+ (enzyme also catalyses the reduction of presqualene diphosphate by NADPH to squalene)
Substrates and products: farnesyl diphosphate + farnesyl diphosphate -> diphosphate + presqualene diphosphate; presqualene diphosphate + NAD(P)H -> squalene + NAD(P)+ + diphosphate
Cofactors: NADH; NADPH
Activators (+): NADPH (stimulates)
Localisation: membrane; microsome

Agnew, W.S.; Popjak, G. Squalene synthetase. Solubilization from yeast microsomes of a phospholipid-requiring enzyme (1978), J. Biol. Chem., 253, 4574-4583.
Organisms: Saccharomyces cerevisiae
Substrates and products: farnesyl diphosphate + NAD(P)H -> squalene + diphosphate + NAD(P)+
Activators (+): absolute requirement for phospholipid
Inhibitors (-): deoxycholate
Localisation: microsome
Molecular weight: 54500 Da (gel filtration, sucrose density gradient sedimentation)
Thermal stability: 25 °C (in presence of deoxycholate, 5 min, 50% loss of activity); 41 °C (without deoxycholate, 5 min, 50% loss of activity)
Stability: NADPH has no effect on stability

Dugan, R.E.; Porter, J.W. Hog liver squalene synthetase: the partial purification of the particulate enzyme and kinetic analysis of the reaction (1972), Arch. Biochem. Biophys., 152, 28-35.
Organisms: Sus scrofa
Cofactors: NADH; NADPH
KM: 0.0004 mM for farnesyl diphosphate (cosubstrate NADPH)
Source tissue: liver

Devarenne, T.P.; Shin, D.H.; Back, K.; Yin, S.; Chappell, J. Molecular characterization of tobacco squalene synthase and regulation in response to fungal elicitor (1998), Arch. Biochem. Biophys., 349, 205-215.
Organisms: Nicotiana tabacum
Subunits: x * 46700, deduced from gene sequence
Molecular weight: 46700 Da (x * 46700, deduced from gene sequence)

Thompson, J.F.; Danley, D.E.; Mazzalupo, S.; Milos, P.M.; Lira, M.E.; Harwood, H.J., Jr. Truncation of human squalene synthase yields active, crystallizable protein (1998), Arch. Biochem. Biophys., 350, 283-290.
Organisms: Homo sapiens
Protein: FDFT1 (P37268)
Substrates and products: farnesyl diphosphate + farnesyl diphosphate -> diphosphate + presqualene diphosphate
Inhibitors (-): CP-294838 (a benzoxazepinone IC50 130 nM); CP-295697 (a bisphosphonate, IC50: 20 nM); zaragozic acid (IC50 0.7 nM)
IC50: 0.0000007 mM for zaragozic acid (IC50 0.7 nM); 0.00002 mM for CP-295697 (a bisphosphonate, IC50: 20 nM); 0.00013 mM for CP-294838 (a benzoxazepinone IC50 130 nM)
KM: 0.0023 mM for farnesyl diphosphate
Variants: deletion of 30 N-terminal amino acids without effect to activity, additional deletion of 81 to 97 C-terminal amino acids abolishes activity, deletion of only 47 C-terminal amino acids retains activity
Crystal structure: mutant with deletion of 47 C-terminal amino acids

Okada, S.; Devarenne, T.P.; Chappell, J. Molecular characterization of squalene synthase from the green microalga Botryococcus braunii, race B (2000), Arch. Biochem. Biophys., 373, 307-317.
Organisms: Botryococcus braunii
Protein: BSS (Q9SDW9) (green microalga, race B)
Subunits: x * 52500, deduced from gene sequence
Molecular weight: 52500 Da (x * 52500, deduced from gene sequence)

Soltis, D.A.; McMahon, G.; Caplan, S.L.; Dudas, D.A.; Chamberlin, H.A.; Vattay, A.; Dottavio, D.; Rucker, M.L.; Engstrom, R.G.; et al. Expression, purification, and characterization of the human squalene synthase: use of yeast and baculoviral systems (1995), Arch. Biochem. Biophys., 316, 713-723.
Organisms: Homo sapiens
Inhibitors (-): zaragozic acid (competitive to farnesyl diphosphate)
Ki: 0.00000025 mM for zaragozic acid
Purification: recombinant protein

Devarenne, T.P.; Ghosh, A.; Chappell, J. Regulation of squalene synthase, a key enzyme of sterol biosynthesis, in tobacco (2002), Plant Physiol., 129, 1095-1106.
Organisms: Nicotiana tabacum
Source tissue: leaf low activity; meristem main source; root low activity

Mookhtiar, K.A.; Kalinowski, S.S.; Zhang, D.; Poulter, C.D. Yeast squalene synthase. A mechanism for addition of substrates and activation by NADPH (1994), J. Biol. Chem., 269, 11201-11207.
Organisms: Saccharomyces cerevisiae
Protein: recombinant enzyme
Reaction and mechanism: 2 (2E,6E)-farnesyl diphosphate + NAD(P)H + H+ = squalene + 2 diphosphate + NAD(P)+ (mechanism); 2 (2E,6E)-farnesyl diphosphate + NAD(P)H + H+ = squalene + 2 diphosphate + NAD(P)+ (enzyme also catalyses the reduction of presqualene diphosphate by NADPH to squalene)
Activators (+): NADPH (stimulates)

Gu, P.; Ishii, Y.; Spencer, T.A.; Shechter, I. Function-structure studies and identification of three enzyme domains involved in the catalytic activity in rat hepatic squalene synthase (1998), J. Biol. Chem., 273, 12515-12525.
Organisms: Rattus norvegicus
Variants: point mutations in conserved regions A, B, C indicate that Tyr171, Asp219, Asp223 are essential for activity and Phe288 may be involved in second step of catalysis

Hayashi, H.; Hirota, A.; Hiraoka, N.; Ikeshiro, Y. Molecular cloning and characterization of two cDNAs for Glycyrrhiza glabra squalene synthase (1999), Biol. Pharm. Bull., 22, 947-950.
Organisms: Glycyrrhiza glabra
Cloning: 3 genes
Organism: licorice

Tansey, T.R.; Shechter, I. Structure and regulation of mammalian squalene synthase (2000), Biochim. Biophys. Acta, 1529, 49-62.
Organisms: Homo sapiens, Rattus norvegicus, Saccharomyces cerevisiae
Reaction and mechanism: 2 (2E,6E)-farnesyl diphosphate + NAD(P)H + H+ = squalene + 2 diphosphate + NAD(P)+ (overview mechanism, kinetics) [Saccharomyces cerevisiae]
Natural substrates and products: farnesyl diphosphate + farnesyl diphosphate -> diphosphate + presqualene diphosphate [Saccharomyces cerevisiae]; farnesyl diphosphate + farnesyl diphosphate -> diphosphate + presqualene diphosphate (enzyme may be important during response to infection and inflammation) [Homo sapiens, Rattus norvegicus]
Activators (+): overview on regulation [Homo sapiens, Rattus norvegicus, Saccharomyces cerevisiae]
Cloning: overview [Homo sapiens, Rattus norvegicus, Saccharomyces cerevisiae]
Application: medicine (enzyme may be important during response to infection and inflammation) [Homo sapiens, Rattus norvegicus]

Pandit, J.; Danley, D.E.; Schulte, G.K.; Mazzalupo, S.; Pauly, T.A.; Hayward, C.M.; Hamanaka, E.S.; Thompson, J.F.; Harwood, H.J., Jr. Crystal structure of human squalene synthase. A key enzyme in cholesterol biosynthesis (2000), J. Biol. Chem., 275, 30610-30617.
Organisms: Homo sapiens
Protein: FDFT1 (P37268) (recombinant enzyme)
Reaction and mechanism: 2 (2E,6E)-farnesyl diphosphate + NAD(P)H + H+ = squalene + 2 diphosphate + NAD(P)+ (mechanism)
Crystal structure: in complex with different inhibitors

Nakashima, T.; Inoue, T.; Oka, A.; Nishino, T.; Osumi, T.; Hata, S. Cloning, expression, and characterization of cDNAs encoding Arabidopsis thaliana squalene synthase (1995), Proc. Natl. Acad. Sci. USA, 92, 2328-2332.
Organisms: Arabidopsis thaliana
Reaction and mechanism: 2 (2E,6E)-farnesyl diphosphate + NAD(P)H + H+ = squalene + 2 diphosphate + NAD(P)+ (enzyme also catalyses the reduction of presqualene diphosphate by NADPH to squalene)
Metals and ions: Mg2+
Subunits: x * 47000, deduced from gene sequence
Molecular weight: 47000 Da (x * 47000, deduced from gene sequence)

Kroon, P.A.; Threlfall, D.R. Squalene synthase from cell suspension cultures of Tabernaemontana divaricata (1997), Phytochemistry, 45, 1157-1163.
Organisms: Tabernaemontana divaricata
Reaction and mechanism: 2 (2E,6E)-farnesyl diphosphate + NAD(P)H + H+ = squalene + 2 diphosphate + NAD(P)+ (enzyme also catalyses the reduction of presqualene diphosphate by NADPH to squalene)
Substrates and products: (2E,6E)-farnesyl diphosphate + NADPH + H+ -> squalene + diphosphate + NADP+
Metals and ions: Mg2+ (required, best at 10 mM, inhibition above 35 mM)
Inhibitors (-): Mg2+ (above 35 mM)
KM: 0.0078 mM for farnesyl diphosphate; 0.045 mM for NADPH
Localisation: membrane
Subunits: monomer (1 * 64000, SDS-PAGE)
Molecular weight: 55000-60000 Da (gel filtration); 64000 Da (1 * 64000, SDS-PAGE)
pH optimum: 7-8
Purification: partial

Zhang, D.l.; Poulter, C.D. Biosynthesis of non-head-to-tail isoprenoids. Synthesis of 1'-1 and 1'-3 structures by recombinant yeast squalene synthase (1995), J. Am. Chem. Soc., 117, 1641-1642.
Organisms: Saccharomyces cerevisiae
Substrates and products: reaction is completely regioselective; products: (not stated)
Organism: recombinant enzyme

Akamine, S.; Nakamori, K.; Chechetka, S.A.; Banba, M.; Umehara, Y.; Kouchi, H.; Izui, K.; Hata, S. cDNA cloning, mRNA expression, and mutational analysis of the squalene synthase gene of Lotus japonicus (2003), Biochim. Biophys. Acta, 1626, 97-101.
Organisms: Lotus japonicus
Protein: LjSqS (Q84LE3)
Source tissue: root; root nodule
Variants: D280E (enzymic activity slightly above wild-type activity); D280P (enzymic activity about 74% of wild-type activity); D280Q (enzymic activity about 50% of wild-type activity); F285L (no enzymic activity)
Subunits: C-terminal 23 amino acids constitute a transmembrane peptide

Ishihara, T.; Kakuta, H.; Moritani, H.; Ugawa, T.; Yanagisawa, I. Synthesis and biological evaluation of novel propylamine derivatives as orally active squalene synthase inhibitors (2004), Bioorg. Med. Chem., 12, 5899-5908.
Organisms: Homo sapiens, Rattus norvegicus
Inhibitors (-): 1,3-diallyl-2-[3-(isopropylamino)propoxy]-9H-carbazole (50% inhibition at 250 nM) [Rattus norvegicus]; 1-allyl-2-(3-anilinopropoxy)-9H-carbazole (50% inhibition at above 0.001 mM nM) [Rattus norvegicus]; 1-allyl-2-[3-(benzylamino)propoxy]-9H-carbazole (50% inhibition at 63 nM) [Homo sapiens]; 1-allyl-2-[3-(benzylamino)propoxy]-9H-carbazole hydrochloride (50% inhibition at 150 nM) [Rattus norvegicus]; 1-allyl-2-[3-(cyclohexylamino)propoxy]-9H-carbazole (50% inhibition at 310 nM) [Rattus norvegicus]; 1-allyl-2-[3-(cyclopropylamino)propoxy]-9H-carbazole (50% inhibition at 230 nM) [Rattus norvegicus]; 1-allyl-2-[3-(isobutylamino)propoxy]-9H-carbazole (50% inhibition at 400 nM) [Rattus norvegicus]; 1-allyl-2-[3-(isopropylamino)propoxy]-9H-carbazole (50% inhibition at 32 nM) [Homo sapiens]; 1-allyl-2-[3-(isopropylamino)propoxy]-9H-carbazole (50% inhibition at 66 nM) [Rattus norvegicus]; 1-allyl-2-[3-(isopropylamino)propoxy]-9H-xanthen-9-one (50% inhibition at 120 nM) [Homo sapiens, Rattus norvegicus]; 2-[3-(isopropylamino)propoxy]-1-ethyl-9H-carbazole (50% inhibition at 460 nM) [Rattus norvegicus]; 2-[3-(isopropylamino)propoxy]-9H-carbazole (50% inhibition at 810 nM) [Homo sapiens]; 2-[3-(isopropylamino)propoxy]-9H-carbazole (50% inhibition at 110 nM) [Rattus norvegicus]; 2-[[(2Z)-2-(1-azabicyclo(2.2.2)oct-3-ylidene)-2-fluoroethyl]oxy]-9H-carbazole (i.e. YM-53601, 50% inhibition at 90 nM) [Rattus norvegicus]; 3-(4-quinolin-6-ylphenyl)quinuclidin-3-ol (i.e. RPR107393, 50% inhibition at 57 nM) [Homo sapiens]; 3-(4-quinolin-6-ylphenyl)quinuclidin-3-ol (i.e. RPR107393, 50% inhibition at 68 nM) [Rattus norvegicus]; N-isopropyl-biphenyloxypropylamine (50% inhibition at 93 nM) [Rattus norvegicus]
Source tissue: Hep-G2 cell [Homo sapiens]; hepatoma cell [Homo sapiens]
Application: medicine (1-allyl-2-[3-(benzylamino)propoxy]-9H-carbazole shows 50% inhibition of enzyme at 63 nM, significant reduction of both plasma cholesterol and plasma triglyceride levels following oral dosing) [Homo sapiens]

Orenes Lorente, S.; Gomez, R.; Jimenez, C.; Cammerer, S.; Yardley, V.; de Luca-Fradley, K.; Croft, S.L.; Ruiz Perez, L.M.; Urbina, J.; Gonzalez Pacanowska, D.; Gilbert, I.H. Biphenylquinuclidines as inhibitors of squalene synthase and growth of parasitic protozoa (2005), Bioorg. Med. Chem., 13, 3519-3529.
Organisms: Leishmania major
Protein: recombinant enzyme
Inhibitors (-): 3-(biphenyl-4-yl)-2,3-dehydroquinuclidine (50% inhibition at 243 nM); 3-(biphenyl-4-yl)-3-hydroxyquinuclidine (50% inhibition at 13 nM); 3-(biphenyl-4-yl)-4'[(t-butyldimethylsilyl)oxy]-3-hydroxyquinuclidine (50% inhibition above 0.001 mM); 3-(biphenyl-4-yl-4'-hydroxy)-2,3-dehydroquinuclidine (50% inhibition at 96 nM)

Seo, J.W.; Jeong, J.H.; Shin, C.G.; Lo, S.C.; Han, S.S.; Yu, K.W.; Harada, E.; Han, J.Y.; Choi, Y.E. Overexpression of squalene synthase in Eleutherococcus senticosus increases phytosterol and triterpene accumulation (2005), Phytochemistry, 66, 869-877.
Organisms: Panax ginseng
Protein: SS1 (O48666) (overexpression in Eleutherococcus senticosus, results in enzyme activity up to 3fold higher than wild-type and increase in phytosterols beta-sitosterol and stigmasterol as well as in triterpene saponin levels)
Variants: synthesis (overexpression of enzyme in Eleutherococcus senticosus, results in enzyme activity up to 3fold higher than wild-type and increase in phytosterols beta-sitosterol and stigmasterol as well as in triterpene saponin levels)

Lee, M.H.; Jeong, J.H.; Seo, J.W.; Shin, C.G.; Kim, Y.S.; In, J.G.; Yang, D.C.; Yi, J.S.; Choi, Y.E. Enhanced triterpene and phytosterol biosynthesis in Panax ginseng overexpressing squalene synthase gene (2004), Plant Cell Physiol., 45, 976-984.
Organisms: Panax ginseng
Protein: SS1 (O48666)
Natural substrates and products: enzyme is key regulator not only for phytosterol but also for triterpene biosynthesis
Source tissue: root (induction of enzyme by methyl jasmonate treatment, enhanced activity results in increase in phytosterols as well as ginsenoside contents); shoot (shoot apex)
Names used: SS1